# Fluorodifen
KEGG compound C11064
Also called: Preforan

Properties:
Formula: C13H7F3N2O5
Exact mass: 328.0307
Mol weight: 328.2003

Classification:
Pesticides > Obsolete pesticides > Herbicides > Diphenyl ether herbicides

Cross-references:
CAS: 15457-05-3
PubChem: 13246
ChEBI: 5116
NIKKAJI: J3.132A
